Organism: Saccharomyces cerevisiae S288C
Source: YHTP2008, clusters from affinity purification and mass spectrometry

Subunits:
- NSR1
- PRP43
- PXR1
- YNL224C

Related known complex: rRNA splicing complex; mRNA splicing complex

Complex: High-throughput cluster 110